12-methylbenzanthracene
Mus musculus, Comparative Toxicogenomics Database, MeSH C021220

12-methylbenzanthracene results in decreased expression of protein:
- Il2 (PMID 8931739)
